EC 1.14.13.239: carnitine monooxygenase (BRENDA)
Reaction: L-carnitine + NAD(P)H + H+ + O2 = (3R)-3-hydroxy-4-oxobutanoate + trimethylamine + NAD(P)+ + H2O
Class: Oxidoreductases > Acting on paired donors, with incorporation or reduction of molecular oxygen > With NADH or NADPH as one donor, and incorporation of one atom of oxygen into the other donor
Synonyms: carnitine TMA lyase, cntAB, yeaWX
MetaCyc pathways: L-carnitine degradation II

Protein in Acinetobacter baumannii: cntA (D0C9N6), cntB (D0C9N8) (alpha subunit and beta subunit) [Zhu 2014]; cntA (D0C9N6), cntB (D0C9N8) (D0C9N6 i.e. catalytic subunit CntA, D0C9N8 i.e. reductase subunit D0C9N8) [Massmig 2020]; A0A059ZPP5 (oxygenase subunit CntA) [BRENDA reference 765072]
Natural substrates and products in Acinetobacter baumannii: L-carnitine + NADH + H+ + O2 -> (3R)-3-hydroxy-4-oxobutanoate + trimethylamine + NAD+ + H2O [Zhu 2014]; L-carnitine + NADPH + H+ + O2 -> (3R)-3-hydroxy-4-oxobutanoate + trimethylamine + NADP+ + H2O [Zhu 2014]
Substrates and products in Acinetobacter baumannii: L-carnitine + NADH + H+ + O2 -> (3R)-3-hydroxy-4-oxobutanoate + trimethylamine + NAD+ + H2O [Massmig 2020, BRENDA reference 765072]; 1-butyl-trimethylammonium + NADH + H+ + O2 -> ? + trimethylamine + NAD+ + H2O [BRENDA reference 765072]; gamma-butyrobetaine + NADH + H+ + O2 -> ? + trimethylamine + NAD+ + H2O [BRENDA reference 765072]; meldonium + NADH + H+ + O2 -> ? + trimethylamine + NAD+ + H2O [BRENDA reference 765072]; substrates with longer alkyl chains, e.g. hexyl, or other functional groups show no activity [BRENDA reference 765072]
Cofactors in Acinetobacter baumannii: FAD [Zhu 2014]; NAD+ [Zhu 2014]; NADH [Zhu 2014]; NADPH [Zhu 2014]; [2Fe-2S]-center [Zhu 2014]; FMN (cofactor of subunit CntB) [Massmig 2020]; [2Fe-2S]-center (subunit CntB carries a plant-type [2Fe-2S] cluster. CntA contains a [2Fe-2S] cluster and a mononuclear iron center. Hierarchical metallocenter maturation of Rieske [2Fe-2S] is followed by the mononuclear [Fe]center) [Massmig 2020]
Metals and ions in Acinetobacter baumannii: Iron (subunit CntB carries a plant-type [2Fe-2S] cluster. CntA contains a [2Fe-2S] cluster and a mononuclear iron center) [Massmig 2020]; Iron (the mononuclear Fe exists in an octahedral geometry and is coordinated by two histidine ligands (His213, His208) and a bidentate aspartate residue (Asp 323) in a His-His-Asp catalytic triad) [BRENDA reference 765072]
Inhibitors (-) in Acinetobacter baumannii: 6-(5-bromopyridin-3-yl)-N-[3-(1H-imidazol-1-yl)propyl]-2-phenylpyrimidin-4-amine [BRENDA reference 765072]; N-[(oxan-4-yl)methyl]-5-(thiophen-2-yl)imidazo[2,1-b][1,3,4]thiadiazol-2-amine [BRENDA reference 765072]; N-[3-(1H-imidazol-1-yl)propyl]-8-methyl-1,6-naphthyridine-2-carboxamide [BRENDA reference 765072]
Ki in Acinetobacter baumannii: 0.0011 mM for N-[3-(1H-imidazol-1-yl)propyl]-8-methyl-1,6-naphthyridine-2-carboxamide (pH 7.6, temperature not specified in the publication) [BRENDA reference 765072]
IC50 in Acinetobacter baumannii: 0.0011 mM for 6-(5-bromopyridin-3-yl)-N-[3-(1H-imidazol-1-yl)propyl]-2-phenylpyrimidin-4-amine (pH 7.6, temperature not specified in the publication) [BRENDA reference 765072]; 0.0049 mM for N-[3-(1H-imidazol-1-yl)propyl]-8-methyl-1,6-naphthyridine-2-carboxamide (pH 7.6, temperature not specified in the publication) [BRENDA reference 765072]; 0.0058 mM for N-[(oxan-4-yl)methyl]-5-(thiophen-2-yl)imidazo[2,1-b][1,3,4]thiadiazol-2-amine (pH 7.6, temperature not specified in the publication) [BRENDA reference 765072]
Function in Acinetobacter baumannii: physiological function (during NADH-dependent electron transfer via the redox components of CntB and within the trimeric CntA complex, the two electrons from NADH are allocated to the plant-type [2Fe-2S] cluster and to FMN as a flavin semiquinone radical. The translocation of the first electron occurs onto the [Fe] center and the second electron onto the Rieske-type [2Fe-2S] cluster of CntA to finally allow for oxygen activation as a basis for carnitine cleavage. An unusual intermolecular electron transfer takes place between the subunits of the CntA trimer via the bridging residue Glu-205) [Massmig 2020]
Variants in Acinetobacter baumannii: E205A (inactive) [Zhu 2014]; E205D (inactive) [Zhu 2014]; D75K (mutation in putative FMN-binding residue of subunit CntB, mutant reveals a characteristic decrease of the absorption at 340 and 463 nm and the parallel reduction of the fluorescence signal at 526 nm plus a significant decrease of the cofactor content. 70% residual activity) [Massmig 2020]; E205D (mutation of the bridging Glu205 residue of subunit CntA, mutant shows no detectable enzymatic activity and a moderately reduced Fe and sulfur content) [Massmig 2020]; E205Q (mutation of the bridging Glu205 residue of subunit CntA, mutant shows no detectable enzymatic activity and a moderately reduced Fe and sulfur content) [Massmig 2020]; S82A (mutation in putative FMN-binding residue of subunit CntB, mutant reveals a characteristic decrease of the absorption at 340 and 463 nm and the parallel reduction of the fluorescence signal at 526 nm plus a significant decrease of the cofactor content. 35% residual activity) [Massmig 2020]; Y203F (mutant is active) [BRENDA reference 765072]
Subunits in Acinetobacter baumannii: x * 45000, SDS-PAGE, x * 37151, calculated from sequence, recombinant His-tagged subunit CntB. 3 * 43000, SDS-PAGE, 3 * 43155, calculated from sequence, recombinant subunit CntA. CntA is a functional trimer [Massmig 2020]
Molecular weight in Acinetobacter baumannii: 139000 Da (gel filtration, subunit CntA) [Massmig 2020]
Crystal structure in Acinetobacter baumannii: structures of the oxygenase subunit CntA. CntA exists in a head-to-tail alpha3 trimeric structure. The Rieske and the catalytic mononuclear iron domains are located more than 40 A apart in the same monomer but adjacent in two neighboring monomers. Tyrosine residue Y203 is essential for ligand recognition through a pi-cation interaction with the quaternary ammonium group [BRENDA reference 765072]
Cloning in Acinetobacter baumannii: expressed in Escherichia coli BLR(DE3) pLysS cells [Zhu 2014]; expression in Escherichia coli [Massmig 2020]
Purification in Acinetobacter baumannii: His-tag affinity column chromatography [Zhu 2014]
Names used in Acinetobacter baumannii: cntAB [Zhu 2014]; CntA [Massmig 2020, BRENDA reference 765072]; CntB [Massmig 2020]

Protein in Acinetobacter calcoaceticus: studied in [Ditullio 1994]
Substrates and products in Acinetobacter calcoaceticus: D-carnitine + NADH + H+ + O2 -> (3S)-3-hydroxy-4-oxobutanoate + trimethylamine + NAD+ + H2O (the enzyme shows higher activity with D-carnitine compared to L-carnitine) [Ditullio 1994]; D-carnitine + NADPH + H+ + O2 -> (3S)-3-hydroxy-4-oxobutanoate + trimethylamine + NADP+ + H2O (the enzyme shows higher activity with D-carnitine compared to L-carnitine) [Ditullio 1994]; L-carnitine + NADH + H+ + O2 -> (3R)-3-hydroxy-4-oxobutanoate + trimethylamine + NAD+ + H2O [Ditullio 1994]; L-carnitine + NADPH + H+ + O2 -> (3R)-3-hydroxy-4-oxobutanoate + trimethylamine + NADP+ + H2O [Ditullio 1994]
Cofactors in Acinetobacter calcoaceticus: NADH [Ditullio 1994]; NADPH [Ditullio 1994]
Inhibitors (-) in Acinetobacter calcoaceticus: EDTA [Ditullio 1994]

Protein in Escherichia coli: studied in [Koeth 2014]
Natural substrates and products in Escherichia coli: L-carnitine + NADH + H+ + O2 -> (3R)-3-hydroxy-4-oxobutanoate + trimethylamine + NAD+ + H2O [Koeth 2014]; L-carnitine + NADPH + H+ + O2 -> (3R)-3-hydroxy-4-oxobutanoate + trimethylamine + NADP+ + H2O [Koeth 2014]
Cofactors in Escherichia coli: NADH [Koeth 2014]; NADPH [Koeth 2014]
Cloning in Escherichia coli: expressed in Escherichia coli BL21pLysS cells [Koeth 2014]
Names used in Escherichia coli: carnitine TMA lyase [Koeth 2014]; yeaWX [Koeth 2014]

Protein in Acinetobacter calcoaceticus ATCC 39647 / Acinetobacter calcoaceticus ATCC 39648: studied in [Ditullio 1994]
Substrates and products in Acinetobacter calcoaceticus ATCC 39647 / Acinetobacter calcoaceticus ATCC 39648: D-carnitine + NADH + H+ + O2 -> (3S)-3-hydroxy-4-oxobutanoate + trimethylamine + NAD+ + H2O (the enzyme shows higher activity with D-carnitine compared to L-carnitine) [Ditullio 1994]; D-carnitine + NADPH + H+ + O2 -> (3S)-3-hydroxy-4-oxobutanoate + trimethylamine + NADP+ + H2O (the enzyme shows higher activity with D-carnitine compared to L-carnitine) [Ditullio 1994]; L-carnitine + NADH + H+ + O2 -> (3R)-3-hydroxy-4-oxobutanoate + trimethylamine + NAD+ + H2O [Ditullio 1994]; L-carnitine + NADPH + H+ + O2 -> (3R)-3-hydroxy-4-oxobutanoate + trimethylamine + NADP+ + H2O [Ditullio 1994]

Protein in Escherichia coli DH10B: studied in [Koeth 2014]
Natural substrates and products in Escherichia coli DH10B: L-carnitine + NADH + H+ + O2 -> (3R)-3-hydroxy-4-oxobutanoate + trimethylamine + NAD+ + H2O [Koeth 2014]; L-carnitine + NADPH + H+ + O2 -> (3R)-3-hydroxy-4-oxobutanoate + trimethylamine + NADP+ + H2O [Koeth 2014]

Protein in Acinetobacter baumannii ATCC19606: cntA (D0C9N6), cntB (D0C9N8) (alpha subunit and beta subunit) [Zhu 2014]
Natural substrates and products in Acinetobacter baumannii ATCC19606: L-carnitine + NADH + H+ + O2 -> (3R)-3-hydroxy-4-oxobutanoate + trimethylamine + NAD+ + H2O [Zhu 2014]; L-carnitine + NADPH + H+ + O2 -> (3R)-3-hydroxy-4-oxobutanoate + trimethylamine + NADP+ + H2O [Zhu 2014]

Protein in Acinetobacter baumannii DSM 30007: cntA (D0C9N6), cntB (D0C9N8) (D0C9N6 i.e. catalytic subunit CntA, D0C9N8 i.e. reductase subunit D0C9N8) [Massmig 2020]
Substrates and products in Acinetobacter baumannii DSM 30007: L-carnitine + NADH + H+ + O2 -> (3R)-3-hydroxy-4-oxobutanoate + trimethylamine + NAD+ + H2O [Massmig 2020]

References:
[Ditullio 1994] Ditullio, D.; Anderson, D.; Chen, C.S.; Sih, C.J. L-carnitine via enzyme-catalyzed oxidative kinetic resolution (1994), Bioorg. Med. Chem., 2, 415-420 .
[Koeth 2014] Koeth, R.; Levison, B.; Culley, M.; Buffa, J.; Wang, Z.; Gregory, J.; Org, E.; Wu, Y.; Li, L.; Smith, J.; Tang, W.; Didonato, J.; Lusis, A.; Hazen, S. gamma-Butyrobetaine is a proatherogenic intermediate in gut microbial metabolism of L-carnitine to TMAO (2014), Cell Metab., 20, 799-812 .
[Zhu 2014] Zhu, Y.; Jameson, E.; Crosatti, M.; Schaefer, H.; Rajakumar, K.; Bugg, T.D.; Chen, Y. Carnitine metabolism to trimethylamine by an unusual Rieske-type oxygenase from human microbiota (2014), Proc. Natl. Acad. Sci. USA, 111, 4268-4273 .
[Massmig 2020] Massmig, M.; Reijerse, E.; Krausze, J.; Laurich, C.; Lubitz, W.; Jahn, D.; Moser, J. Carnitine metabolism in the human gut characterization of the two-component carnitine monooxygenase CntAB from Acinetobacter baumannii (2020), J. Biol. Chem., 295, 13065-13078 .
[BRENDA reference 765072] BRENDA reference 765072